Candidate Homo sapiens genes, from OCR of the figure and alias matching: ECT, HMGB1, MTOR, NOTCH3

Caption: The mechanism and pathway of hypoxic microenvironment induced RA angiogenesis. Created with figdraw.com
Paper: The role of hypoxic microenvironment in rheumatoid arthritis. Qiu-han Zheng, et al. Front Immunol. 2025;16(NA). PMC12399647, F5
Pathway figure: Mechanism and pathway of hypoxic microenvironment induced RA angiogenesis
